2-aminobenzoyl-AMP (cpd39694) in ModelSEED biochemistry

formula C17H18N6O8P, charge -1; SMILES Nc1ccccc1C(=O)OP(=O)([O-])OC[C@H]1O[C@@H](n2cnc3c(N)ncnc32)[C@H](O)[C@@H]1O; InChIKey XZXXWUQOHYJTTC-XNIJJKJLSA-M

Synonyms: anthraniloyl-AMP; anthraniloyl-adenylate

MetaCyc CPD-25994; ChEBI 188464

Consumed in:
- PPi + 2-aminobenzoyl-AMP => ATP + H+ + Anthranilate (rxn56832)
- CoA + 2-aminobenzoyl-AMP <=> AMP + H+ + Anthranilyl-CoA (rxn56833)
- 2-aminobenzoyl-AMP + an [aryl-carrier-protein] domain within AnaPS NRPS <=> AMP + H+ + anthraniloyl-[AnaPS NRPS] (rxn57843)